Selenocysteinyl-tRNA(Sec) biosynthesis in Chlorobium limicola (strain DSM 245 / NBRC 103803 / 6330)

Class: Aminoacyl-tRNA biosynthesis

Sub-pathway: L-seryl-tRNA(Sec) from L-serine and tRNA(Sec)
Step 1 of 1: Serine--tRNA ligase, gene serS (Clim_1823), UniProt B3EF00, EC 6.1.1.11
  tRNA(Ser) + L-serine + ATP = L-seryl-tRNA(Ser) + AMP + diphosphate + H(+) [RHEA:12292]
  tRNA(Sec) + L-serine + ATP = L-seryl-tRNA(Sec) + AMP + diphosphate + H(+) [RHEA:42580]
  Location: Cytoplasm
  Function: Catalyzes the attachment of serine to tRNA(Ser). Is also able to aminoacylate tRNA(Sec) with serine, to form the misacylated tRNA L-seryl-tRNA(Sec), which will be further converted into selenocysteinyl-tRNA(Sec).
  Evidence for the pathway: by sequence model
